Relations of Homo sapiens ALG10 in KEGG, through Pathway Commons
Pathway Commons derived these pairs by rule from the database's reactions. Any PMIDs belong to those reactions, and may not test the pair.

ALG10 catalyses a step that follows the step catalysed by PIGB [PMID 8861954]; PIGV [PMID 15623507].
ALG10 catalyses a step that precedes the step catalysed by PIGB; PIGV.